A lipid-related gene of Homo sapiens (LIPID MAPS Proteome Database).

EC Number: 3.1.6.-
Summary: The protein encoded by this gene is a member of the sulfatase family. Sulfatases are essential for the correct composition of bone and cartilage matrix. The encoded protein is postranslationally glycosylated and localized to the lysosome. This gene is located within a cluster of similar arylsulfatase genes on chromosome X. A related pseudogene has been identified in the pseudoautosomal region of chromosome Y. [provided by RefSeq, Jul 2011]
Cofactor: Name=Ca(2+); Xref=ChEBI
Ptm: The conversion to 3-oxoalanine (also known as C- formylglycine, FGly), of a serine or cysteine residue in prokaryotes and of a cysteine residue in eukaryotes, is critical for catalytic activity.
Similarity: Belongs to the sulfatase family.
Subcellular Location: Lysosome .
Tissue Specificity: Expressed in the pancreas, kidney, liver, lung, placenta, brain and heart.
Reactome pathways: Glycosphingolipid metabolism; Sphingolipid metabolism; The activation of arylsulfatases
GO function: arylsulfatase activity (TAS); metal ion binding (IEA)
GO process: cellular protein metabolic process (TAS); glycosphingolipid metabolic process (TAS); post-translational protein modification (TAS); small molecule metabolic process (TAS); sphingolipid metabolic process (TAS)
GO component: endoplasmic reticulum lumen (TAS); extracellular vesicular exosome (IDA); lysosome (IEA)
Domains: Alkaline phosphatase-like, alpha/beta/alpha; Alkaline-phosphatase-like, core domain; Sulfatase; Sulfatase, conserved site

This is ARSD, arylsulfatase D (Homo sapiens).